# flagellar brake protein
KEGG ortholog K21087
Symbol: ycgR

## Pathways
Biofilm formation - Escherichia coli (map02026)

## Genes in model organisms
Escherichia coli K-12 MG1655: ycgR

## Cross-references
COG: COG5581

## References
Ryjenkov DA et al. The PilZ domain is a receptor for the second messenger c-di-GMP: the PilZ domain protein YcgR controls motility in enterobacteria. J Biol Chem 281:30310-4 (2006) PMID:16920715
